# mmu-miR-5133

Organism: Mus musculus
Source: miRTarBase
Content: experimentally tested microRNA to target interactions; genes are those of the organism named

Weak evidence from HITS-CLIP, PMID 19536157 (1):
- Madd (MAP-kinase activating death domain)

Weak evidence from HITS-CLIP, PMID 21258322 (23):
Arhgef39, Ccdc78, Chrna1, Clns1a, Dync1li2, Efr3b, Ggps1, H2-T24, Hcls1, Ikbkg, Nanog, Ppp1r16b, Prss43, Rnf150, Sgo2a, Slc35d2, Slc4a7, Slc7a2, Slx1b, Svopl, Timm17b, Tmppe, Xpo7

Weak evidence from HITS-CLIP, PMID 23142080 (1):
- Cspg4 (chondroitin sulfate proteoglycan 4)

Weak evidence from HITS-CLIP, PMID 23597149 (2):
- Paxip1 (PAX interacting (with transcription-activation domain) protein 1)
- Rmnd5a (required for meiotic nuclear division 5 homolog A)

Weak evidence from HITS-CLIP, PMID 25083871 (2):
Sec23ip, Zfp113
